Pathway: 5,6,7,8-tetrahydrosarcinapterin biosynthesis
Organism: Methanococcus maripaludis (strain DSM 14266 / JCM 13030 / NBRC 101832 / S2 / LL)

Class: Cofactor biosynthesis

Member: Tetrahydromethanopterin:alpha-L-glutamate ligase, gene mptN (MMP0702), UniProt Q6LZC7, EC 6.3.2.33
  5,6,7,8-tetrahydromethanopterin + L-glutamate + ATP = 5,6,7,8-tetrahydrosarcinapterin + ADP + phosphate + H(+) [RHEA:30567]
  Cofactors: Mg(2+), Mn(2+)
  Function: Catalyzes the ATP or GTP-dependent addition of one L-glutamate molecule to tetrahydromethanopterin, producing tetrahydrosarcinapterin.
